Metabolic oxidation regulates embryonic stem cell differentiation
PMC2873061

Text mining of the figure suggests these Mus musculus genes: mt-Co1, Lox, oh
